Relations of Homo sapiens CDC23 in Comparative Toxicogenomics Database, through Pathway Commons
This database curates links between chemicals and genes. Its gene-to-gene pairs are inferred by rule, often only because both genes are linked to the same chemical, so the cited papers may not show a direct effect.

CDC23 has its expression controlled by CYP3A4 [PMID 33884520].
CDC23 is affected by (-)-citrinin [PMID 30428381]; Arsenic Trioxide [PMID 20862710]; CGP 52608 [PMID 28238834]; FR900359 [PMID 37730182]; Resveratrol [PMID 23557933]; Selenium [PMID 19244175]; all-trans-retinoic acid [PMID 33167477]; benzo[a]pyrene [PMID 27901495]; bortezomib [PMID 20977926]; cadmium atom [PMID 35301059]; copper(II) sulfate [PMID 19549813]; cyclosporin A [PMID 25562108]; dicrotophos [PMID 28302478]; doxorubicin [PMID 29803840]; leflunomide [PMID 28988120]; nickel dichloride [PMID 17312168]; ochratoxin A [PMID 30428381]; paracetamol [PMID 21420995, 33387578]; sunitinib [PMID 31533062]; valproic acid [PMID 23179753, 25979313]; vorinostat [PMID 27188386].
CDC23 is in a complex with RORA.